Pdpn
Organism: Mus musculus
Protein name: Podoplanin

Ligands in cell-cell communication lists:
Clec1b (C-type lectin domain family 1 member B): listed by ConnectomeDB2025, LIANA mouse consensus; inferred from the human pair; PMID 17616532, 25458834
Lgals8 (Galectin-8): listed by ConnectomeDB2025; inferred from the human pair; PMID 19268462